ilvY regulon
Escherichia coli K-12 MG1655, CoryneRegNet 7

Regulator gene: b3773, DNA-binding transcriptional dual regulator IlvY

Activated targets (1):
- ilvC (b3774), ketol-acid reductoisomerase (NADP(+)): site GTTGCAAAAATTGCAAT and ATTGCGGAAATTGATAT, experimental (RegulonDB)

Repressed targets (1):
- ilvY (b3773), DNA-binding transcriptional dual regulator IlvY: site ATTGCAATTTTTGCAAC and ATATCAATTTCCGCAAT, experimental (RegulonDB)
